Candidate Homo sapiens genes, from OCR of the figure and alias matching: APC, CTNNB1, BAD, CASP9, MDM2, BAX, CASP3, DCC, PTEN, WWOX

Caption: Regulatory network for p42.3 involvement in colorectal cancer cell apoptosis (the red pathway indicates the possible acting pathway for p42.3 involvement in cell apoptosis).
Paper: Establishment of optimal regulatory network of colorectal cancer based on p42.3 protein. Yibin Hao, et al. Saudi J Biol Sci. 2017 Dec;24(8):1781-1786. PMC5851908, F3
Pathway figure: Regulatory network for p42.3 involvement in colorectal cancer cell apoptosis (the red pathway indicates the possible acting pathway for p42.3 involvement in cell apoptosis)
